# 7-Hydroxy-3,4-dichlorodibenzofuran
KEGG compound C15245
Also called: 6,7-Dichloro-3-dibenzofuranol

Properties:
* Formula: C12H6Cl2O2
* Exact mass: 251.9745
* Mol weight: 253.0808

Cross-references:
* PubChem: 17396242
* ChEBI: 79747
* NIKKAJI: J2.791.421G
